One subsystem of iECSE_1348, a genome-scale metabolic model of Escherichia coli SE11: 246 reactions and 24 genes (part 1 of 2).

1. Acyl-(acyl carrier protein):phosphate acyltransferase (C12:0)
   Dodecanoyl-ACP (n-C12:0ACP) + H+ + Phosphate => Acyl carrier protein + Dodecanoly-phosphate (n-C12:0)  (cytosol)
   Genes: ECSE_1158 and ECSE_1154
   MetaNetX MNXR95395

2. Acyl-phosphate:glycerol-3-phosphate acyltransferase (C12:0)
   Dodecanoly-phosphate (n-C12:0) + Glycerol 3-phosphate => 1-dodecanoyl-sn-glycerol 3-phosphate + H+ + Phosphate  (cytosol)
   Genes: ECSE_3339
   MetaNetX MNXR95869

3. 1-tetradecanoyl-sn-glycerol 3-phosphate O-acyltransferase (n-C12:0), EC 2.3.1.51
   1-dodecanoyl-sn-glycerol 3-phosphate + Dodecanoyl-ACP (n-C12:0ACP) => Acyl carrier protein + 1,2-didodecanoyl-sn-glycerol 3-phosphate  (cytosol)
   Genes: ECSE_3301
   MetaNetX MNXR95558

4. CDP-diacylglycerol synthetase (n-C12:0), EC 2.7.7.41
   CTP + H+ + 1,2-didodecanoyl-sn-glycerol 3-phosphate => CDP-1,2-didodecanoylglycerol + Diphosphate  (cytosol)
   Genes: ECSE_0174
   MetaNetX MNXR97154

5. CDP-Diacylglycerol pyrophostatase (n-C12:0), EC 3.6.1.26
   CDP-1,2-didodecanoylglycerol + H2O => CMP + 2 H+ + 1,2-didodecanoyl-sn-glycerol 3-phosphate  (cytosol)
   Genes: ECSE_4207
   MetaNetX MNXR96500

6. Phosphatidate phosphatase (n-C12:0)
   H2O + 1,2-didodecanoyl-sn-glycerol 3-phosphate => 1,2-Diacyl-sn-glycerol (didodecanoyl, n-C12:0) + Phosphate  (cytosol)
   Genes: ECSE_1328
   MetaNetX MNXR102347

7. Diacylglycerol kinase (n-C12:0)
   1,2-Diacyl-sn-glycerol (didodecanoyl, n-C12:0) + ATP => ADP + H+ + 1,2-didodecanoyl-sn-glycerol 3-phosphate  (cytosol)
   Genes: ECSE_4334
   MetaNetX MNXR97091

8. Phosphatidylglycerol synthase (n-C12:0), EC 2.7.8.5
   CDP-1,2-didodecanoylglycerol + Glycerol 3-phosphate => CMP + H+ + Phosphatidylglycerophosphate (didodecanoyl, n-C12:0)  (cytosol)
   Genes: ECSE_2142
   MetaNetX MNXR102589

9. Phosphatidylglycerol phosphate phosphatase (n-C14:0), EC 3.1.3.27
   H2O + Phosphatidylglycerophosphate (didodecanoyl, n-C12:0) => Phosphatidylglycerol (didodecanoyl, n-C12:0) + Phosphate  (cytosol)
   Genes: ECSE_1328 or ECSE_0440
   MetaNetX MNXR102560

10. Lysophospholipase L2 (acyltransferase, 2-acyl-glycerophosphoethanolamine, n-C12:0)
   2-Acyl-sn-glycero-3-phosphoethanolamine (n-C12:0) + Phosphatidylglycerol (didodecanoyl, n-C12:0) => Acyl phosphatidylglycerol (n-C12:0) + Sn-Glycero-3-phosphoethanolamine  (cytosol)
   Genes: ECSE_4113
   MetaNetX MNXR101169

11. Glycerophosphodiester phosphodiesterase (Glycerophosphoethanolamine), EC 3.1.4.46, 3.1.4.2
   Sn-Glycero-3-phosphoethanolamine + H2O => Ethanolamine + Glycerol 3-phosphate + H+  (cytosol)
   Genes: ECSE_3715
   Rhea 29320, 29322; KEGG R01470; MetaNetX MNXR100411

12. Acyl-phosphate:glycerol-3-phosphate acyltransferase (C14:0)
   Glycerol 3-phosphate + Tetradecanoyl-phosphate (n-C14:0) => 1-tetradecanoyl-sn-glycerol 3-phosphate + H+ + Phosphate  (cytosol)
   Genes: ECSE_3339
   MetaNetX MNXR95870

13. 1-tetradecanoyl-sn-glycerol 3-phosphate O-acyltransferase (n-C14:0), EC 2.3.1.51
   1-tetradecanoyl-sn-glycerol 3-phosphate + Myristoyl-ACP (n-C14:0ACP) => Acyl carrier protein + 1,2-ditetradecanoyl-sn-glycerol 3-phosphate  (cytosol)
   Genes: ECSE_3301
   MetaNetX MNXR95559

14. CDP-diacylglycerol synthetase (n-C14:0), EC 2.7.7.41
   CTP + H+ + 1,2-ditetradecanoyl-sn-glycerol 3-phosphate => CDP-1,2-ditetradecanoylglycerol + Diphosphate  (cytosol)
   Genes: ECSE_0174
   MetaNetX MNXR97155

15. CDP-Diacylglycerol pyrophostatase (n-C14:0), EC 3.6.1.26
   CDP-1,2-ditetradecanoylglycerol + H2O => CMP + 2 H+ + 1,2-ditetradecanoyl-sn-glycerol 3-phosphate  (cytosol)
   Genes: ECSE_4207
   MetaNetX MNXR96501

16. Phosphatidate phosphatase (n-C14:0)
   H2O + 1,2-ditetradecanoyl-sn-glycerol 3-phosphate => 1,2-Diacyl-sn-glycerol (ditetradecanoyl, n-C14:0) + Phosphate  (cytosol)
   Genes: ECSE_1328
   MetaNetX MNXR102348

17. Diacylglycerol kinase (n-C14:0)
   1,2-Diacyl-sn-glycerol (ditetradecanoyl, n-C14:0) + ATP => ADP + H+ + 1,2-ditetradecanoyl-sn-glycerol 3-phosphate  (cytosol)
   Genes: ECSE_4334
   MetaNetX MNXR97092

18. Phosphatidylglycerol synthase (n-C14:0)
   CDP-1,2-ditetradecanoylglycerol + Glycerol 3-phosphate => CMP + H+ + Phosphatidylglycerophosphate (ditetradecanoyl, n-C14:0)  (cytosol)
   Genes: ECSE_2142
   MetaNetX MNXR102590

19. Phosphatidylglycerol phosphate phosphatase (n-C14:0)
   H2O + Phosphatidylglycerophosphate (ditetradecanoyl, n-C14:0) => Phosphatidylglycerol (ditetradecanoyl, n-C14:0) + Phosphate  (cytosol)
   Genes: ECSE_1328 or ECSE_0440
   MetaNetX MNXR102561

20. Lysophospholipase L2 (acyltransferase, 2-acyl-glycerophosphoethanolamine, n-C14:0)
   2-Acyl-sn-glycero-3-phosphoethanolamine (n-C14:0) + Phosphatidylglycerol (ditetradecanoyl, n-C14:0) => Acyl phosphatidylglycerol (n-C14:0) + Sn-Glycero-3-phosphoethanolamine  (cytosol)
   Genes: ECSE_4113
   MetaNetX MNXR101170

21. Lysophospholipase L2 (acyltransferase, 2-acyl-glycerophosphoglycerol, n-C14:0)
   2-Acyl-sn-glycero-3-phosphoglycerol (n-C14:0) + Phosphatidylglycerol (ditetradecanoyl, n-C14:0) => Acyl phosphatidylglycerol (n-C14:0) + Glycerophosphoglycerol  (cytosol)
   Genes: ECSE_4113
   MetaNetX MNXR101177

22. Glycerophosphodiester phosphodiesterase (Glycerophosphoglycerol), EC 3.1.4.46
   Glycerophosphoglycerol + H2O => Glycerol 3-phosphate + Glycerol + H+  (cytosol)
   Genes: ECSE_3715
   MetaNetX MNXR100413

23. Acyl-phosphate:glycerol-3-phosphate acyltransferase (C14:1)
   Glycerol 3-phosphate + Tetradecanoyl-phosphate (n-C14:1) => 1-tetradec-7-enoyl-sn-glycerol 3-phosphate + H+ + Phosphate  (cytosol)
   Genes: ECSE_3339
   MetaNetX MNXR95871

24. 1-tetradec-7-enoyl-sn-glycerol 3-phosphate O-acyltransferase (n-C14:1), EC 2.3.1.51
   1-tetradec-7-enoyl-sn-glycerol 3-phosphate + Cis-tetradec-7-enoyl-[acyl-carrier protein] (n-C14:1) => Acyl carrier protein + 1,2-ditetradec-7-enoyl-sn-glycerol 3-phosphate  (cytosol)
   Genes: ECSE_3301
   MetaNetX MNXR95560

25. CDP-diacylglycerol synthetase (n-C14:1), EC 2.7.7.41
   CTP + H+ + 1,2-ditetradec-7-enoyl-sn-glycerol 3-phosphate => CDP-1,2-ditetradec-7-enoylglycerol + Diphosphate  (cytosol)
   Genes: ECSE_0174
   MetaNetX MNXR97156

26. CDP-Diacylglycerol pyrophostatase (n-C14:1), EC 3.6.1.26
   CDP-1,2-ditetradec-7-enoylglycerol + H2O => CMP + 2 H+ + 1,2-ditetradec-7-enoyl-sn-glycerol 3-phosphate  (cytosol)
   Genes: ECSE_4207
   MetaNetX MNXR96502

27. Phosphatidate phosphatase (n-C14:1)
   H2O + 1,2-ditetradec-7-enoyl-sn-glycerol 3-phosphate => 1,2-Diacyl-sn-glycerol (ditetradec-7-enoyl, n-C14:1) + Phosphate  (cytosol)
   Genes: ECSE_1328
   MetaNetX MNXR102349

28. Diacylglycerol kinase (n-C14:1)
   1,2-Diacyl-sn-glycerol (ditetradec-7-enoyl, n-C14:1) + ATP => ADP + H+ + 1,2-ditetradec-7-enoyl-sn-glycerol 3-phosphate  (cytosol)
   Genes: ECSE_4334
   MetaNetX MNXR97093

29. Phosphatidylglycerol synthase (n-C14:1)
   CDP-1,2-ditetradec-7-enoylglycerol + Glycerol 3-phosphate => CMP + H+ + Phosphatidylglycerophosphate (ditetradec-7-enoyl, n-C14:1)  (cytosol)
   Genes: ECSE_2142
   MetaNetX MNXR102591

30. Phosphatidylglycerol phosphate phosphatase (n-C14:1)
   H2O + Phosphatidylglycerophosphate (ditetradec-7-enoyl, n-C14:1) => Phosphatidylglycerol (ditetradec-7-enoyl, n-C14:1) + Phosphate  (cytosol)
   Genes: ECSE_1328 or ECSE_0440
   MetaNetX MNXR102562

31. Lysophospholipase L2 (acyltransferase, 2-acyl-glycerophosphoethanolamine, n-C14:1)
   2-Acyl-sn-glycero-3-phosphoethanolamine (n-C14:1) + Phosphatidylglycerol (ditetradec-7-enoyl, n-C14:1) => Acyl phosphatidylglycerol (n-C14:1) + Sn-Glycero-3-phosphoethanolamine  (cytosol)
   Genes: ECSE_4113
   MetaNetX MNXR101171

32. Lysophospholipase L2 (acyltransferase, 2-acyl-glycerophosphoglycerol, n-C14:1)
   2-Acyl-sn-glycero-3-phosphoglycerol (n-C14:1) + Phosphatidylglycerol (ditetradec-7-enoyl, n-C14:1) => Acyl phosphatidylglycerol (n-C14:1) + Glycerophosphoglycerol  (cytosol)
   Genes: ECSE_4113
   MetaNetX MNXR101178

33. Phosphatidylserine syntase (n-C14:1)
   CDP-1,2-ditetradec-7-enoylglycerol + L-Serine => CMP + H+ + Phosphatidylserine (ditetradec-7-enoyl, n-C14:1)  (cytosol)
   Genes: ECSE_2874
   MetaNetX MNXR103268

34. Phosphatidylserine decarboxylase (n-C14:1)
   H+ + Phosphatidylserine (ditetradec-7-enoyl, n-C14:1) => CO2 + Phosphatidylethanolamine (ditetradec-7-enoyl, n-C14:1)  (cytosol)
   Genes: ECSE_4460
   MetaNetX MNXR103231

35. Acyl-phosphate:glycerol-3-phosphate acyltransferase (C16:0)
   Glycerol 3-phosphate + Hexadecanoyl-phosphate (n-C16:0) => 1-hexadecanoyl-sn-glycerol 3-phosphate + H+ + Phosphate  (cytosol)
   Genes: ECSE_3339
   MetaNetX MNXR95872

36. 1-hexadecanoyl-sn-glycerol 3-phosphate O-acyltransferase (n-C16:0), EC 2.3.1.51
   1-hexadecanoyl-sn-glycerol 3-phosphate + Palmitoyl-ACP (n-C16:0ACP) => Acyl carrier protein + 1,2-dihexadecanoyl-sn-glycerol 3-phosphate  (cytosol)
   Genes: ECSE_3301
   MetaNetX MNXR95561

37. CDP-diacylglycerol synthetase (n-C16:0), EC 2.7.7.41
   CTP + H+ + 1,2-dihexadecanoyl-sn-glycerol 3-phosphate => CDP-1,2-dihexadecanoylglycerol + Diphosphate  (cytosol)
   Genes: ECSE_0174
   MetaNetX MNXR97157

38. CDP-Diacylglycerol pyrophostatase (n-C16:0), EC 3.6.1.26
   CDP-1,2-dihexadecanoylglycerol + H2O => CMP + 2 H+ + 1,2-dihexadecanoyl-sn-glycerol 3-phosphate  (cytosol)
   Genes: ECSE_4207
   MetaNetX MNXR96503

39. Phosphatidate phosphatase (n-C16:0), EC 3.1.3.4
   H2O + 1,2-dihexadecanoyl-sn-glycerol 3-phosphate => 1,2-Diacyl-sn-glycerol (dihexadecanoyl, n-C16:0) + Phosphate  (cytosol)
   Genes: ECSE_1328
   MetaNetX MNXR102350

40. Diacylglycerol kinase (n-C16:0), EC 2.7.1.107
   1,2-Diacyl-sn-glycerol (dihexadecanoyl, n-C16:0) + ATP => ADP + H+ + 1,2-dihexadecanoyl-sn-glycerol 3-phosphate  (cytosol)
   Genes: ECSE_4334
   MetaNetX MNXR97094

41. Phosphatidylglycerol synthase (n-C16:0), EC 2.7.8.5
   CDP-1,2-dihexadecanoylglycerol + Glycerol 3-phosphate => CMP + H+ + Phosphatidylglycerophosphate (dihexadecanoyl, n-C16:0)  (cytosol)
   Genes: ECSE_2142
   MetaNetX MNXR102592

42. Phosphatidylglycerol phosphate phosphatase (n-C16:0), EC 3.1.3.27
   H2O + Phosphatidylglycerophosphate (dihexadecanoyl, n-C16:0) => Phosphatidylglycerol (dihexadecanoyl, n-C16:0) + Phosphate  (cytosol)
   Genes: ECSE_0440 or ECSE_1328
   MetaNetX MNXR102563

43. Lysophospholipase L2 (acyltransferase, 2-acyl-glycerophosphoethanolamine, n-C16:0)
   2-Acyl-sn-glycero-3-phosphoethanolamine (n-C16:0) + Phosphatidylglycerol (dihexadecanoyl, n-C16:0) => Acyl phosphatidylglycerol (n-C16:0) + Sn-Glycero-3-phosphoethanolamine  (cytosol)
   Genes: ECSE_4113
   MetaNetX MNXR101172

44. Lysophospholipase L2 (acyltransferase, 2-acyl-glycerophosphoglycerol, n-C16:0)
   2-Acyl-sn-glycero-3-phosphoglycerol (n-C16:0) + Phosphatidylglycerol (dihexadecanoyl, n-C16:0) => Acyl phosphatidylglycerol (n-C16:0) + Glycerophosphoglycerol  (cytosol)
   Genes: ECSE_4113
   MetaNetX MNXR101179

45. Phosphatidylserine syntase (n-C16:0), EC 2.7.8.8
   CDP-1,2-dihexadecanoylglycerol + L-Serine => CMP + H+ + Phosphatidylserine (dihexadecanoyl, n-C16:0)  (cytosol)
   Genes: ECSE_2874
   MetaNetX MNXR103269

46. Phosphatidylserine decarboxylase (n-C16:0), EC 4.1.1.65
   H+ + Phosphatidylserine (dihexadecanoyl, n-C16:0) => CO2 + Phosphatidylethanolamine (dihexadecanoyl, n-C16:0)  (cytosol)
   Genes: ECSE_4460
   MetaNetX MNXR103232

47. Acyl-phosphate:glycerol-3-phosphate acyltransferase (C16:1)
   Glycerol 3-phosphate + Hexadecanoyl-phosphate (n-C16:1) => 1-hexadec-9-enoyl-sn-glycerol 3-phosphate + H+ + Phosphate  (cytosol)
   Genes: ECSE_3339
   MetaNetX MNXR95873

48. 1-hexadec-7-enoyl-sn-glycerol 3-phosphate O-acyltransferase (n-C16:1), EC 2.3.1.51
   1-hexadec-9-enoyl-sn-glycerol 3-phosphate + Cis-hexadec-9-enoyl-[acyl-carrier protein] (n-C16:1) => Acyl carrier protein + 1,2-dihexadec-9-enoyl-sn-glycerol 3-phosphate  (cytosol)
   Genes: ECSE_3301
   MetaNetX MNXR95564

49. CDP-diacylglycerol synthetase (n-C16:1), EC 2.7.7.41
   CTP + H+ + 1,2-dihexadec-9-enoyl-sn-glycerol 3-phosphate => CDP-1,2-dihexadec-9-enoylglycerol + Diphosphate  (cytosol)
   Genes: ECSE_0174
   MetaNetX MNXR97159

50. CDP-Diacylglycerol pyrophostatase (n-C16:1), EC 3.6.1.26
   CDP-1,2-dihexadec-9-enoylglycerol + H2O => CMP + 2 H+ + 1,2-dihexadec-9-enoyl-sn-glycerol 3-phosphate  (cytosol)
   Genes: ECSE_4207
   MetaNetX MNXR96505

51. Phosphatidate phosphatase (n-C16:1)
   H2O + 1,2-dihexadec-9-enoyl-sn-glycerol 3-phosphate => 1,2-Diacyl-sn-glycerol (dihexadec-9-enoyl, n-C16:1) + Phosphate  (cytosol)
   Genes: ECSE_1328
   MetaNetX MNXR102353

52. Diacylglycerol kinase (n-C16:1)
   1,2-Diacyl-sn-glycerol (dihexadec-9-enoyl, n-C16:1) + ATP => ADP + H+ + 1,2-dihexadec-9-enoyl-sn-glycerol 3-phosphate  (cytosol)
   Genes: ECSE_4334
   MetaNetX MNXR97097

53. Phosphatidylglycerol synthase (n-C16:1), EC 2.7.8.5
   CDP-1,2-dihexadec-9-enoylglycerol + Glycerol 3-phosphate => CMP + H+ + Phosphatidylglycerophosphate (dihexadec-9-enoyl, n-C16:1)  (cytosol)
   Genes: ECSE_2142
   MetaNetX MNXR102594

54. Phosphatidylglycerol phosphate phosphatase (n-C16:1), EC 3.1.3.27
   H2O + Phosphatidylglycerophosphate (dihexadec-9-enoyl, n-C16:1) => Phosphatidylglycerol (dihexadec-9-enoyl, n-C16:1) + Phosphate  (cytosol)
   Genes: ECSE_1328 or ECSE_0440
   MetaNetX MNXR102565

55. Cyclopropane fatty acid synthase (Phosphatidylglycerol, n-C16:0), EC 2.1.1.79
   2 S-Adenosyl-L-methionine + Phosphatidylglycerol (dihexadec-9-enoyl, n-C16:1) => 2 S-Adenosyl-L-homocysteine + Cyclopropane phosphatidylglycerol (dihexadec-9,10-cyclo-anoyl, n-C16:0 cyclo) + 2 H+  (cytosol)
   Genes: ECSE_1785
   MetaNetX MNXR96653

56. Lysophospholipase L2 (acyltransferase, 2-acyl-glycerophosphoethanolamine, n-C16:1)
   2-Acyl-sn-glycero-3-phosphoethanolamine (n-C16:1) + Phosphatidylglycerol (dihexadec-9-enoyl, n-C16:1) => Acyl phosphatidylglycerol (n-C16:1) + Sn-Glycero-3-phosphoethanolamine  (cytosol)
   Genes: ECSE_4113
   MetaNetX MNXR101173

57. Lysophospholipase L2 (acyltransferase, 2-acyl-glycerophosphoglycerol, n-C16:1)
   2-Acyl-sn-glycero-3-phosphoglycerol (n-C16:1) + Phosphatidylglycerol (dihexadec-9-enoyl, n-C16:1) => Acyl phosphatidylglycerol (n-C16:1) + Glycerophosphoglycerol  (cytosol)
   Genes: ECSE_4113
   MetaNetX MNXR101180

58. Phosphatidylserine syntase (n-C16:1), EC 2.7.8.8
   CDP-1,2-dihexadec-9-enoylglycerol + L-Serine => CMP + H+ + Phosphatidylserine (dihexadec-9-enoyl, n-C16:1)  (cytosol)
   Genes: ECSE_2874
   MetaNetX MNXR103270

59. Phosphatidylserine decarboxylase (n-C16:1), EC 4.1.1.65
   H+ + Phosphatidylserine (dihexadec-9-enoyl, n-C16:1) => CO2 + Phosphatidylethanolamine (dihexadec-9enoyl, n-C16:1)  (cytosol)
   Genes: ECSE_4460
   MetaNetX MNXR103233

60. Cyclopropane fatty acid synthase (Phosphatidylethanolamine, n-C16:0), EC 2.1.1.79
   2 S-Adenosyl-L-methionine + Phosphatidylethanolamine (dihexadec-9enoyl, n-C16:1) => 2 S-Adenosyl-L-homocysteine + Cyclopropane phosphatidylethanolamine (dihexadec-9,10-cyclo-anoyl, n-C16:0 cyclo) + 2 H+  (cytosol)
   Genes: ECSE_1785
   MetaNetX MNXR96652

61. Acyl-phosphate:glycerol-3-phosphate acyltransferase (C18:0)
   Glycerol 3-phosphate + Octadecanoyl-phosphate (n-C18:0) => 1-octadecanoyl-sn-glycerol 3-phosphate + H+ + Phosphate  (cytosol)
   Genes: ECSE_3339
   MetaNetX MNXR95874

62. 1-octadecanoyl-sn-glycerol 3-phosphate O-acyltransferase (n-C18:0), EC 2.3.1.51
   1-octadecanoyl-sn-glycerol 3-phosphate + Octadecanoyl-ACP (n-C18:0ACP) => Acyl carrier protein + 1,2-dioctadecanoyl-sn-glycerol 3-phosphate  (cytosol)
   Genes: ECSE_3301
   MetaNetX MNXR95565

63. CDP-diacylglycerol synthetase (n-C18:0), EC 2.7.7.41
   CTP + H+ + 1,2-dioctadecanoyl-sn-glycerol 3-phosphate => CDP-1,2-dioctadecanoylglycerol + Diphosphate  (cytosol)
   Genes: ECSE_0174
   MetaNetX MNXR97160

64. CDP-Diacylglycerol pyrophostatase (n-C18:0), EC 3.6.1.26
   CDP-1,2-dioctadecanoylglycerol + H2O => CMP + 2 H+ + 1,2-dioctadecanoyl-sn-glycerol 3-phosphate  (cytosol)
   Genes: ECSE_4207
   MetaNetX MNXR96506

65. Phosphatidate phosphatase (n-C18:0)
   H2O + 1,2-dioctadecanoyl-sn-glycerol 3-phosphate => 1,2-Diacyl-sn-glycerol (dioctadecanoyl, n-C18:0) + Phosphate  (cytosol)
   Genes: ECSE_1328
   MetaNetX MNXR102354

66. Diacylglycerol kinase (n-C18:0)
   1,2-Diacyl-sn-glycerol (dioctadecanoyl, n-C18:0) + ATP => ADP + H+ + 1,2-dioctadecanoyl-sn-glycerol 3-phosphate  (cytosol)
   Genes: ECSE_4334
   MetaNetX MNXR97098

67. Phosphatidylglycerol synthase (n-C18:0), EC 2.7.8.5
   CDP-1,2-dioctadecanoylglycerol + Glycerol 3-phosphate => CMP + H+ + Phosphatidylglycerophosphate (dioctadecanoyl, n-C18:0)  (cytosol)
   Genes: ECSE_2142
   MetaNetX MNXR102595

68. Phosphatidylglycerol phosphate phosphatase (n-C18:0), EC 3.1.3.27
   H2O + Phosphatidylglycerophosphate (dioctadecanoyl, n-C18:0) => Phosphatidylglycerol (dioctadecanoyl, n-C18:0) + Phosphate  (cytosol)
   Genes: ECSE_0440 or ECSE_1328
   MetaNetX MNXR102566

69. Lysophospholipase L2 (acyltransferase, 2-acyl-glycerophosphoethanolamine, n-C18:0)
   2-Acyl-sn-glycero-3-phosphoethanolamine (n-C18:0) + Phosphatidylglycerol (dioctadecanoyl, n-C18:0) => Acyl phosphatidylglycerol (n-C18:0) + Sn-Glycero-3-phosphoethanolamine  (cytosol)
   Genes: ECSE_4113
   MetaNetX MNXR101174

70. Lysophospholipase L2 (acyltransferase, 2-acyl-glycerophosphoglycerol, n-C18:0)
   2-Acyl-sn-glycero-3-phosphoglycerol (n-C18:0) + Phosphatidylglycerol (dioctadecanoyl, n-C18:0) => Acyl phosphatidylglycerol (n-C18:0) + Glycerophosphoglycerol  (cytosol)
   Genes: ECSE_4113
   MetaNetX MNXR101181

71. Phosphatidylserine syntase (n-C18:0), EC 2.7.8.8
   CDP-1,2-dioctadecanoylglycerol + L-Serine => CMP + H+ + Phosphatidylserine (dioctadecanoyl, n-C18:0)  (cytosol)
   Genes: ECSE_2874
   MetaNetX MNXR103271

72. Phosphatidylserine decarboxylase (n-C18:0), EC 4.1.1.65
   H+ + Phosphatidylserine (dioctadecanoyl, n-C18:0) => CO2 + Phosphatidylethanolamine (dioctadecanoyl, n-C18:0)  (cytosol)
   Genes: ECSE_4460
   MetaNetX MNXR103234

73. Acyl-phosphate:glycerol-3-phosphate acyltransferase (C18:1)
   Glycerol 3-phosphate + Octadecanoyl-phosphate (n-C18:1) => 1-octadec-11-enoyl-sn-glycerol 3-phosphate + H+ + Phosphate  (cytosol)
   Genes: ECSE_3339
   MetaNetX MNXR95875

74. 1-octadec-7-enoyl-sn-glycerol 3-phosphate O-acyltransferase (n-C18:1), EC 2.3.1.51
   1-octadec-11-enoyl-sn-glycerol 3-phosphate + Cis-octadec-11-enoyl-[acyl-carrier protein] (n-C18:1) => Acyl carrier protein + 1,2-dioctadec-11-enoyl-sn-glycerol 3-phosphate  (cytosol)
   Genes: ECSE_3301
   MetaNetX MNXR95567

75. CDP-diacylglycerol synthetase (n-C18:1), EC 2.7.7.41
   CTP + H+ + 1,2-dioctadec-11-enoyl-sn-glycerol 3-phosphate => CDP-1,2-dioctadec-11-enoylglycerol + Diphosphate  (cytosol)
   Genes: ECSE_0174
   MetaNetX MNXR97161

76. CDP-Diacylglycerol pyrophostatase (n-C18:1), EC 3.6.1.26
   CDP-1,2-dioctadec-11-enoylglycerol + H2O => CMP + 2 H+ + 1,2-dioctadec-11-enoyl-sn-glycerol 3-phosphate  (cytosol)
   Genes: ECSE_4207
   MetaNetX MNXR96507

77. Phosphatidate phosphatase (n-C18:1)
   H2O + 1,2-dioctadec-11-enoyl-sn-glycerol 3-phosphate => 1,2-Diacyl-sn-glycerol (dioctadec-11-enoyl, n-C18:1) + Phosphate  (cytosol)
   Genes: ECSE_1328
   MetaNetX MNXR102356

78. Diacylglycerol kinase (n-C18:1)
   1,2-Diacyl-sn-glycerol (dioctadec-11-enoyl, n-C18:1) + ATP => ADP + H+ + 1,2-dioctadec-11-enoyl-sn-glycerol 3-phosphate  (cytosol)
   Genes: ECSE_4334
   MetaNetX MNXR97100

79. Phosphatidylglycerol synthase (n-C18:1), EC 2.7.8.5
   CDP-1,2-dioctadec-11-enoylglycerol + Glycerol 3-phosphate => CMP + H+ + Phosphatidylglycerophosphate (dioctadec-11-enoyl, n-C18:1)  (cytosol)
   Genes: ECSE_2142
   MetaNetX MNXR102596

80. Phosphatidylglycerol phosphate phosphatase (n-C18:1), EC 3.1.3.27
   H2O + Phosphatidylglycerophosphate (dioctadec-11-enoyl, n-C18:1) => Phosphatidylglycerol (dioctadec-11-enoyl, n-C18:1) + Phosphate  (cytosol)
   Genes: ECSE_1328 or ECSE_0440
   MetaNetX MNXR102567

81. Cyclopropane fatty acid synthase (Phosphatidylglycerol, n-C18:0), EC 2.1.1.79
   2 S-Adenosyl-L-methionine + Phosphatidylglycerol (dioctadec-11-enoyl, n-C18:1) => 2 S-Adenosyl-L-homocysteine + Cyclopropane phosphatidylglycerol (dioctadec-11,12-cyclo-anoyl, n-C18:0 cyclo) + 2 H+  (cytosol)
   Genes: ECSE_1785
   MetaNetX MNXR96655

82. Lysophospholipase L2 (acyltransferase, 2-acyl-glycerophosphoethanolamine, n-C18:1)
   2-Acyl-sn-glycero-3-phosphoethanolamine (n-C18:1) + Phosphatidylglycerol (dioctadec-11-enoyl, n-C18:1) => Acyl phosphatidylglycerol (n-C18:1) + Sn-Glycero-3-phosphoethanolamine  (cytosol)
   Genes: ECSE_4113
   MetaNetX MNXR101175

83. Lysophospholipase L2 (acyltransferase, 2-acyl-glycerophosphoglycerol, n-C18:1)
   2-Acyl-sn-glycero-3-phosphoglycerol (n-C18:1) + Phosphatidylglycerol (dioctadec-11-enoyl, n-C18:1) => Acyl phosphatidylglycerol (n-C18:1) + Glycerophosphoglycerol  (cytosol)
   Genes: ECSE_4113
   MetaNetX MNXR101182

84. Phosphatidylserine syntase (n-C18:1), EC 2.7.8.8
   CDP-1,2-dioctadec-11-enoylglycerol + L-Serine => CMP + H+ + Phosphatidylserine (dioctadec-11-enoyl, n-C18:1)  (cytosol)
   Genes: ECSE_2874
   MetaNetX MNXR103272

85. Phosphatidylserine decarboxylase (n-C18:1), EC 4.1.1.65
   H+ + Phosphatidylserine (dioctadec-11-enoyl, n-C18:1) => CO2 + Phosphatidylethanolamine (dioctadec-11-enoyl, n-C18:1)  (cytosol)
   Genes: ECSE_4460
   MetaNetX MNXR103235

86. Cyclopropane fatty acid synthase (Phosphatidylethanolamine, n-C18:0), EC 2.1.1.79
   2 S-Adenosyl-L-methionine + Phosphatidylethanolamine (dioctadec-11-enoyl, n-C18:1) => 2 S-Adenosyl-L-homocysteine + Cyclopropane phosphatidylethanolamine (dioctadec-11,12-cyclo-anoyl, n-C18:0 cyclo) + 2 H+  (cytosol)
   Genes: ECSE_1785
   MetaNetX MNXR96654

87. Glycerol-3-phosphate acyltransferase (C12:0), EC 2.3.1.15
   Dodecanoyl-ACP (n-C12:0ACP) + Glycerol 3-phosphate => 1-dodecanoyl-sn-glycerol 3-phosphate + Acyl carrier protein  (cytosol)
   Genes: ECSE_1158 and ECSE_4333
   MetaNetX MNXR99854

88. Glycerol-3-phosphate acyltransferase (C14:0), EC 2.3.1.15
   Glycerol 3-phosphate + Myristoyl-ACP (n-C14:0ACP) => 1-tetradecanoyl-sn-glycerol 3-phosphate + Acyl carrier protein  (cytosol)
   Genes: ECSE_1158 and ECSE_4333
   MetaNetX MNXR99855

89. Glycerol-3-phosphate acyltransferase (C14:1), EC 2.3.1.15
   Glycerol 3-phosphate + Cis-tetradec-7-enoyl-[acyl-carrier protein] (n-C14:1) => 1-tetradec-7-enoyl-sn-glycerol 3-phosphate + Acyl carrier protein  (cytosol)
   Genes: ECSE_1158 and ECSE_4333
   MetaNetX MNXR99856

90. Glycerol-3-phosphate acyltransferase (C16:0), EC 2.3.1.15
   Glycerol 3-phosphate + Palmitoyl-ACP (n-C16:0ACP) => 1-hexadecanoyl-sn-glycerol 3-phosphate + Acyl carrier protein  (cytosol)
   Genes: ECSE_1158 and ECSE_4333
   MetaNetX MNXR99857

91. Glycerol-3-phosphate acyltransferase (C16:1), EC 2.3.1.15
   Glycerol 3-phosphate + Cis-hexadec-9-enoyl-[acyl-carrier protein] (n-C16:1) => 1-hexadec-9-enoyl-sn-glycerol 3-phosphate + Acyl carrier protein  (cytosol)
   Genes: ECSE_1158 and ECSE_4333
   MetaNetX MNXR99859

92. Glycerol-3-phosphate acyltransferase (C18:0), EC 2.3.1.15
   Glycerol 3-phosphate + Octadecanoyl-ACP (n-C18:0ACP) => 1-octadecanoyl-sn-glycerol 3-phosphate + Acyl carrier protein  (cytosol)
   Genes: ECSE_1158 and ECSE_4333
   MetaNetX MNXR99860

93. Glycerol-3-phosphate acyltransferase (C18:1), EC 2.3.1.15
   Glycerol 3-phosphate + Cis-octadec-11-enoyl-[acyl-carrier protein] (n-C18:1) => 1-octadec-11-enoyl-sn-glycerol 3-phosphate + Acyl carrier protein  (cytosol)
   Genes: ECSE_1158 and ECSE_4333
   MetaNetX MNXR99862

94. Phosphatidylserine syntase (n-C14:0)
   CDP-1,2-ditetradecanoylglycerol + L-Serine => CMP + H+ + Phosphatidylserine (ditetradecanoyl, n-C14:0)  (cytosol)
   Genes: ECSE_2874
   MetaNetX MNXR103267

95. Phosphatidylserine decarboxylase (n-C14:0)
   H+ + Phosphatidylserine (ditetradecanoyl, n-C14:0) => CO2 + Phosphatidylethanolamine (ditetradecanoyl, n-C14:0)  (cytosol)
   Genes: ECSE_4460
   MetaNetX MNXR103230

96. Lysophospholipase L2 (acyltransferase, 2-acyl-glycerophosphoglycerol, n-C12:0)
   2-Acyl-sn-glycero-3-phosphoglycerol (n-C12:0) + Phosphatidylglycerol (didodecanoyl, n-C12:0) => Acyl phosphatidylglycerol (n-C12:0) + Glycerophosphoglycerol  (cytosol)
   Genes: ECSE_4113
   MetaNetX MNXR101176

97. Phosphatidylserine syntase (n-C12:0), EC 2.7.8.8
   CDP-1,2-didodecanoylglycerol + L-Serine => CMP + H+ + Phosphatidylserine (didodecanoyl, n-C12:0)  (cytosol)
   Genes: ECSE_2874
   MetaNetX MNXR103266

98. Phosphatidylserine decarboxylase (n-C12:0), EC 4.1.1.65
   H+ + Phosphatidylserine (didodecanoyl, n-C12:0) => CO2 + Phosphatidylethanolamine (didodecanoyl, n-C12:0)  (cytosol)
   Genes: ECSE_4460
   MetaNetX MNXR103229

99. Acylphosphatase (C12:0)
   Dodecanoly-phosphate (n-C12:0) + H2O => Dodecanoate (n-C12:0) + 2 H+ + Phosphate  (cytosol)
   Genes: ECSE_1030
   MetaNetX MNXR95876

100. 2-acyl-glycerophospho-ethanolamine acyltransferase (n-C12:0)
   2-Acyl-sn-glycero-3-phosphoethanolamine (n-C12:0) + ATP + Dodecanoate (n-C12:0) => AMP + Phosphatidylethanolamine (didodecanoyl, n-C12:0) + Diphosphate  (cytosol)
   Genes: ECSE_3093
   MetaNetX MNXR94757

101. 2-acyl-glycerophospho-glycerol acyltransferase (n-C12:0)
   2-Acyl-sn-glycero-3-phosphoglycerol (n-C12:0) + ATP + Dodecanoate (n-C12:0) => AMP + Phosphatidylglycerol (didodecanoyl, n-C12:0) + Diphosphate  (cytosol)
   Genes: ECSE_3093
   MetaNetX MNXR94771

102. Acyl-(acyl carrier protein):phosphate acyltransferase (C14:0)
   H+ + Myristoyl-ACP (n-C14:0ACP) + Phosphate => Acyl carrier protein + Tetradecanoyl-phosphate (n-C14:0)  (cytosol)
   Genes: ECSE_1158 and ECSE_1154
   MetaNetX MNXR95396

103. Acylphosphatase (C14:0)
   H2O + Tetradecanoyl-phosphate (n-C14:0) => 2 H+ + Phosphate + Tetradecanoate (n-C14:0)  (cytosol)
   Genes: ECSE_1030
   MetaNetX MNXR95877

104. 2-acyl-glycerophospho-ethanolamine acyltransferase (n-C14:0)
   2-Acyl-sn-glycero-3-phosphoethanolamine (n-C14:0) + ATP + Tetradecanoate (n-C14:0) => AMP + Phosphatidylethanolamine (ditetradecanoyl, n-C14:0) + Diphosphate  (cytosol)
   Genes: ECSE_3093
   MetaNetX MNXR94758

105. 2-acyl-glycerophospho-glycerol acyltransferase (n-C14:0)
   2-Acyl-sn-glycero-3-phosphoglycerol (n-C14:0) + ATP + Tetradecanoate (n-C14:0) => AMP + Phosphatidylglycerol (ditetradecanoyl, n-C14:0) + Diphosphate  (cytosol)
   Genes: ECSE_3093
   MetaNetX MNXR94772

106. Acyl-(acyl carrier protein):phosphate acyltransferase (C14:1)
   H+ + Phosphate + Cis-tetradec-7-enoyl-[acyl-carrier protein] (n-C14:1) => Acyl carrier protein + Tetradecanoyl-phosphate (n-C14:1)  (cytosol)
   Genes: ECSE_1158 and ECSE_1154
   MetaNetX MNXR95397

107. Acylphosphatase (C14:1)
   H2O + Tetradecanoyl-phosphate (n-C14:1) => 2 H+ + Phosphate + Tetradecenoate (n-C14:1)  (cytosol)
   Genes: ECSE_1030
   MetaNetX MNXR95878

108. 2-acyl-glycerophospho-ethanolamine acyltransferase (n-C14:1)
   2-Acyl-sn-glycero-3-phosphoethanolamine (n-C14:1) + ATP + Tetradecenoate (n-C14:1) => AMP + Phosphatidylethanolamine (ditetradec-7-enoyl, n-C14:1) + Diphosphate  (cytosol)
   Genes: ECSE_3093
   MetaNetX MNXR94759

109. 2-acyl-glycerophospho-glycerol acyltransferase (n-C14:1)
   2-Acyl-sn-glycero-3-phosphoglycerol (n-C14:1) + ATP + Tetradecenoate (n-C14:1) => AMP + Phosphatidylglycerol (ditetradec-7-enoyl, n-C14:1) + Diphosphate  (cytosol)
   Genes: ECSE_3093
   MetaNetX MNXR94773

110. Acyl-(acyl carrier protein):phosphate acyltransferase (C16:0)
   H+ + Palmitoyl-ACP (n-C16:0ACP) + Phosphate => Acyl carrier protein + Hexadecanoyl-phosphate (n-C16:0)  (cytosol)
   Genes: ECSE_1158 and ECSE_1154
   MetaNetX MNXR95398

111. Acylphosphatase (C16:0)
   H2O + Hexadecanoyl-phosphate (n-C16:0) => 2 H+ + Hexadecanoate (n-C16:0) + Phosphate  (cytosol)
   Genes: ECSE_1030
   MetaNetX MNXR95879

112. 2-acyl-glycerophospho-ethanolamine acyltransferase (n-C16:0), EC 2.3.1.40
   2-Acyl-sn-glycero-3-phosphoethanolamine (n-C16:0) + ATP + Hexadecanoate (n-C16:0) => AMP + Phosphatidylethanolamine (dihexadecanoyl, n-C16:0) + Diphosphate  (cytosol)
   Genes: ECSE_3093
   MetaNetX MNXR94760

113. 2-acyl-glycerophospho-glycerol acyltransferase (n-C16:0)
   2-Acyl-sn-glycero-3-phosphoglycerol (n-C16:0) + ATP + Hexadecanoate (n-C16:0) => AMP + Phosphatidylglycerol (dihexadecanoyl, n-C16:0) + Diphosphate  (cytosol)
   Genes: ECSE_3093
   MetaNetX MNXR94774

114. Acyl-(acyl carrier protein):phosphate acyltransferase (C16:1)
   H+ + Cis-hexadec-9-enoyl-[acyl-carrier protein] (n-C16:1) + Phosphate => Acyl carrier protein + Hexadecanoyl-phosphate (n-C16:1)  (cytosol)
   Genes: ECSE_1158 and ECSE_1154
   MetaNetX MNXR95399

115. Acylphosphatase (C16:1)
   H2O + Hexadecanoyl-phosphate (n-C16:1) => 2 H+ + Hexadecenoate (n-C16:1) + Phosphate  (cytosol)
   Genes: ECSE_1030
   MetaNetX MNXR95880

116. 2-acyl-glycerophospho-ethanolamine acyltransferase (n-C16:1)
   2-Acyl-sn-glycero-3-phosphoethanolamine (n-C16:1) + ATP + Hexadecenoate (n-C16:1) => AMP + Phosphatidylethanolamine (dihexadec-9enoyl, n-C16:1) + Diphosphate  (cytosol)
   Genes: ECSE_3093
   MetaNetX MNXR94761

117. 2-acyl-glycerophospho-glycerol acyltransferase (n-C16:1)
   2-Acyl-sn-glycero-3-phosphoglycerol (n-C16:1) + ATP + Hexadecenoate (n-C16:1) => AMP + Phosphatidylglycerol (dihexadec-9-enoyl, n-C16:1) + Diphosphate  (cytosol)
   Genes: ECSE_3093
   MetaNetX MNXR94775

118. Acyl-(acyl carrier protein):phosphate acyltransferase (C18:0)
   H+ + Octadecanoyl-ACP (n-C18:0ACP) + Phosphate => Acyl carrier protein + Octadecanoyl-phosphate (n-C18:0)  (cytosol)
   Genes: ECSE_1158 and ECSE_1154
   MetaNetX MNXR95400

119. Acylphosphatase (C18:0)
   H2O + Octadecanoyl-phosphate (n-C18:0) => 2 H+ + Octadecanoate (n-C18:0) + Phosphate  (cytosol)
   Genes: ECSE_1030
   MetaNetX MNXR95881

120. 2-acyl-glycerophospho-ethanolamine acyltransferase (n-C18:0), EC 2.3.1.40
   2-Acyl-sn-glycero-3-phosphoethanolamine (n-C18:0) + ATP + Octadecanoate (n-C18:0) => AMP + Phosphatidylethanolamine (dioctadecanoyl, n-C18:0) + Diphosphate  (cytosol)
   Genes: ECSE_3093
   MetaNetX MNXR94762

121. 2-acyl-glycerophospho-glycerol acyltransferase (n-C18:0)
   2-Acyl-sn-glycero-3-phosphoglycerol (n-C18:0) + ATP + Octadecanoate (n-C18:0) => AMP + Phosphatidylglycerol (dioctadecanoyl, n-C18:0) + Diphosphate  (cytosol)
   Genes: ECSE_3093
   MetaNetX MNXR94776

122. Acyl-(acyl carrier protein):phosphate acyltransferase (C18:1)
   H+ + Cis-octadec-11-enoyl-[acyl-carrier protein] (n-C18:1) + Phosphate => Acyl carrier protein + Octadecanoyl-phosphate (n-C18:1)  (cytosol)
   Genes: ECSE_1158 and ECSE_1154
   MetaNetX MNXR95401

123. Acylphosphatase (C18:1)
   H2O + Octadecanoyl-phosphate (n-C18:1) => 2 H+ + Octadecenoate (n-C18:1) + Phosphate  (cytosol)
   Genes: ECSE_1030
   MetaNetX MNXR95882

124. 2-acyl-glycerophospho-ethanolamine acyltransferase (n-C18:1)
   2-Acyl-sn-glycero-3-phosphoethanolamine (n-C18:1) + ATP + Octadecenoate (n-C18:1) => AMP + Phosphatidylethanolamine (dioctadec-11-enoyl, n-C18:1) + Diphosphate  (cytosol)
   Genes: ECSE_3093
   MetaNetX MNXR94763

Subsystem: Glycerophospholipid Metabolism